# HRR25

Organism: Saccharomyces cerevisiae S288C
Source: Gene Ontology annotations (SGD)

Targets (5):
- MAM1 (S000000908), Mam1p: target of protein serine/threonine kinase activity, mutant phenotype, PMID 16990132
- REC8 (S000006211), Rec8p: target of protein serine/threonine kinase activity, mutant phenotype, PMID 16990132
- SEC23 (S000006385), GTPase-activating protein SEC23: target of protein serine/threonine kinase activity, direct assay, PMID 21532587
- IKI3 (S000004376), Elongator subunit IKI3: target of protein serine/threonine kinase activity, direct assay, PMID 25569479
- HRR25 (S000006125), serine/threonine protein kinase HRR25: target of protein tyrosine kinase activity, direct assay, PMID 7803855

Regulator gene: S000006125, serine/threonine protein kinase HRR25
